Pathway: spermidine biosynthesis
Organism: Xanthomonas citri pv. citri (strain 306)

Class: Amine and polyamine biosynthesis

Sub-pathway: spermidine from putrescine
Step 1 of 1: Polyamine aminopropyltransferase, gene speE (XAC3924), UniProt Q8PFQ4, EC 2.5.1.16
  S-adenosyl 3-(methylsulfanyl)propylamine + putrescine = S-methyl-5'-thioadenosine + spermidine + H(+) [RHEA:12721]
  Location: Cytoplasm
  Evidence for the pathway: by sequence model
